# trafficking kinesin-binding protein 2
KEGG ortholog K15374
Symbol: TRAK2, GRIF1

## Pathways
* GABAergic synapse (map04727)

## Genes in model organisms
* Homo sapiens (human): TRAK2
* Mus musculus (house mouse): Trak2
* Rattus norvegicus (rat): Trak2
* Danio rerio (zebrafish): trak2

## Cross-references
* GO: 0050811

## References
* Beck M et al. Identification, molecular cloning, and characterization of a novel GABAA receptor-associated protein, GRIF-1. J Biol Chem 277:30079-90 (2002) doi:10.1074/jbc.M200438200
* Mohrluder J et al. Structure and potential function of gamma-aminobutyrate type A receptor-associated protein. FEBS J 276:4989-5005 (2009) doi:10.1111/j.1742-4658.2009.07207.x
